Pathway figure: Roles of Cu in synaptic function
Paper: Copper signaling in the mammalian nervous system: synaptic effects. ED Gaier, et al. J Neurosci Res. ;91(1):2-19. PMC3926505, Fig. 3
Candidate Homo sapiens genes, from OCR of the figure and alias matching: PSD, ATP7A, ATOX1

Caption: Roles of Cu in synaptic function. Cu enters cells through CTR1 and binds to cytosolic chaperones including Atox-1, which delivers Cu to ATP7A. Cu gains entry into the secretory pathway through ATP7A and is stored in LDCVs along with secreted cuproenzymes DβM, SOD3 and PAM. Influx of Ca2+ through NMDARs and VGCCs results in LDCV release and Cu secretion. This calcium signal also facilitates long-term potentiation post-synaptically. Extracellularly, Cu has inhibitory effects on NMDARs, VGCCs and GABAARs. Cu binds PrP and APP, which are located at synapses. Upon binding of Cu, PrP can be internalized or can interact with the NR1 subunit of the NMDA receptor, attenuating ion flux. APP binds Cu at attomolar concentrations, facilitating the multiple cleavages that yield extracellular Aβ, which also binds Cu with high affinity. Aβ can abrogate the inhibitory effect of PrP on the NMDA receptor by sequestering Cu or by binding to PrP. Abbreviations: Aβ, beta amyloid peptide; AMPAR, 2-amino-3-(5-methyl-3-oxo-1,2- oxazol-4-yl)propanoic acid receptor; APP, amyloid precursor protein; Ca++, calcium; CTR1, Cu transporter 1; GABAAR, γ-aminobutyric acid A receptor; LDCV, large dense-core vesicle; NMDAR, N-methyl-D-aspartate receptor; PrP, prion protein; PSD, post-synaptic density; VGCC, voltage-gated Ca++ channel.
